TEAD1 (TEA domain transcription factor 1)
Homo sapiens, TRRUST v2

Content: regulatory links found by sentence-based text mining and checked by hand

Activated targets (2):
- ATP6V0A2 (ATPase H+ transporting V0 subunit a2): PMID 15878913
- MSLN (mesothelin): PMID 17909009

Targets, direction not stated (3):
- SRF (serum response factor): PMID 24344135
- NAIP (NLR family apoptosis inhibitory protein): PMID 23994529
- PAX3 (paired box 3): PMID 21687713
